Organism: Homo sapiens

Steps, following the curated links (steps without a link are placed after those that make their inputs):

Step 1. CYP17A1 17-hydroxylates PREG
Inputs: NADPH + PREG + O2 + H+
Outputs: 17aHPREG + H2O + NADP+
Location: cytosol
Catalysed by: CYP17A1 [endoplasmic reticulum membrane], steroid 17-alpha-monooxygenase activity (EC 1.14.14.19, 1.14.14.32)
Pregnenolone (PREG) and NADPH + H+ react to form 17alpha-hydroxypregnenolone (17aHPREG), NADP+, and H2O. Steroid 17 alpha hydroxylase/17,20 lyase (CYP17A1), associated with the endoplasmic reticulum membrane, catalyzes this reaction.
Where:
  PREG = pregnenolone
  17aHPREG = 17alpha-hydroxypregnenolone
PMID: 10406467
Follows, from another pathway: Pregnenolone translocates from the mitochondrial matrix to the cytosol
Leads to: step 2
Leads on, in another pathway, to: CYP17A1 cleaves 17aHPREG to DHA

Step 2. 17-hydroxypregnenolone + NAD+ => pregn-5-ene-3,20-dione-17-ol + NADH + H+
Inputs: 17aHPREG + NAD
Outputs: NADH + pregn-5-ene-3,20-dione-17-ol + H+
Location: cytosol
Catalysed by: 3-beta-HSD [endoplasmic reticulum membrane], 3-beta-hydroxy-Delta5-steroid dehydrogenase (NAD+) activity (EC 1.1.1.145)
17-Hydroxypregnenolone and NAD+ react to form pregn-5-ene-3,20-dione-17-ol and NADH + H+. This reaction is catalyzed by the 3 beta-hydroxysteroid activity of 3-beta-hydroxysteroid dehydrogenase/isomerase (HSD3B) enzyme associated with the endoplasmic reticulum membrane. The active form of the enzyme is a homodimer. The enzyme occurs in two isoforms that are similar in their biochemical properties but differ in their tissue expression: type I (HSD3B1) is found in placenta and skin, while type II (HSD3B2) is found in the adrenal glands and gonads.
Where:
  pregn-5-ene-3,20-dione-17-ol = 17alpha-hydroxypregn-5-ene-3,20-dione
  3-beta-HSD = any of HSD3B1 homodimer, HSD3B2 homodimer
  HSD3B1 homodimer = complex of 2 HSD3B1
  HSD3B2 homodimer = complex of 2 HSD3B2
PMID: 2770297, 12832414, 1944309, 2243100
Leads to: step 3

Step 3. Pregn-5-ene-3,20-dione-17-ol isomerizes to 17-hydroxyprogesterone
Inputs: pregn-5-ene-3,20-dione-17-ol
Outputs: 17aHPROG
Location: cytosol
Catalysed by: 3-beta-HSD [endoplasmic reticulum membrane], steroid Delta-isomerase activity (EC 5.3.3.1)
Pregn-5-ene-3,20-dione-17-ol isomerizes to 17-hydroxyprogesterone. This reaction is catalyzed by the isomerase activity of 3 beta-HSD, associated with the endoplasmic reticulum membrane. The active form of the enzyme is a homodimer. The enzyme occurs in two isoforms that are similar in their biochemical properties but differ in their tissue expression: type I (HSD3B1) is found in placenta and skin, while type II (HSD3B2) is found in the adrenal glands and gonads.
Where:
  17aHPROG = 17alpha-hydroxyprogesterone
PMID: 2243100
Leads to: step 4

Step 4. CYP21A2 oxidises 17HPROG
Inputs: NADPH + O2 + 17aHPROG + H+
Outputs: 11-deoxycortisol + H2O + NADP+
Location: cytosol
Catalysed by: CYP21A2 [endoplasmic reticulum membrane], progesterone 21-hydroxylase activity
17-Hydroxyprogesterone, NADPH + H+, and O2 react to form 11-deoxycortisol, NADP+, and H2O. This reaction is catalyzed by CYP21A2 (steroid 21-hydroxylase) associated with the endoplasmic reticulum membrane.
PMID: 3487786, 3038528
Follows, from another pathway: CYP17A1 17-hydroxylates P4 to 17aHPROG
Leads to: step 5

Step 5. 11-deoxycortisol translocates to the mitochondrion
Inputs: 11-deoxycortisol [cytosol]
Outputs: 11DCORT [mitochondrial matrix]
11-deoxycortisol is synthesized in a reaction at the endoplasmic reticulum membrane and is further metabolized to cortisol in a reaction catalyzed by mitochondrial enzymes. The means by which 11-deoxycortisol translocates into the mitochondrial matrix, however, is unknown.
Where:
  11DCORT = 11-deoxycortisol
PMID: 15583024
Leads to: step 6

Step 6. CYP11B1 oxidises 11DCORT
Inputs: 11DCORT + 2 NADPH + O2 + 2 H+
Outputs: CORT + 2 NADP+ + H2O
Location: mitochondrial matrix
Catalysed by: Cytochrome P450 (CYP11B1 based) [mitochondrial inner membrane], steroid 11-beta-monooxygenase activity (EC 1.14.15.4)
Activators (+): POMC(138-176) [cytosol]
Cytochrome P450 11B1, mitochondrial (CYP11B1) usually hydroxylates 11-deoxycortisol (11DCORT) to form cortisol (CORT). CYP11B1 is associated with the inner mitochondrial membrane. Corticotropin (Adrenocorticotropic hormone, ACTH) acts through the ACTH receptor, melanocortin receptor type 2 (MC2R) to stimulate steroidogenesis, increasing the production of androgens (McKenna et al, 1997).
Where:
  CORT = cortisol
  Cytochrome P450 (CYP11B1 based) = any of CYP11B1, CYP11B2
PMID: 1741400, 2592361, 9536209
Leads to: step 7

Step 7. Cortisol translocates from the mitochondrial matrix to the cytosol
Inputs: CORT [mitochondrial matrix]
Outputs: CORT [cytosol]
Cortisol is translocated from the mitochondrial matrix into the cytosol by an unknown mechanism (Du et al. 2009).
PMID: 19202080
Leads to: step 8

Step 8. HSD11B2,HSD11B1 dimer oxidise CORT to COR
Inputs: CORT + NADP+
Outputs: NADPH + COR + H+
Location: cytosol
Catalysed by: HSD11B2, HSD11B1 dimer [endoplasmic reticulum membrane], 11-beta-hydroxysteroid dehydrogenase (NAD+) activity
Cortisol and NADP+ react to form cortisone, NADPH, and H+. This reaction is catalyzed by 11beta-hydroxysteroid dehydrogenases 11B1 and B2 (HSD11B1, B2), associated with the endoplasmic reticulum membrane. The conversion of cortisol (CORT), an active hormone, into inactive cortisone (COR) occurs in many tissues in the body, notably in the liver, and appears to play a role in regulating cortisol activity (Tannin et al. 1991, Stewart et al. 1987).
Where:
  COR = cortisone
  HSD11B2, HSD11B1 dimer = any of HSD11B1 dimer, HSD11B2
  HSD11B1 dimer = complex of 2 HSD11B1
PMID: 2889032, 1885595

Step 9. Corticosteroids bind to CBG in blood
Inputs: SERPINA6 + Corticosteroids
Outputs: CBG:Corticosteroids
Location: extracellular region
Catalysed by: SERPINA6, molecular carrier activity
Transcortin (corticosteroid-binding globulin, CBG, Serpin A6) (Hammond et al, 1987) is produced in the liver and functions as a plasma transporter of corticosteroids such as progesterone, aldosterone, cortisol and 11-deoxycorticosterone (Dunn et al, 1981). These hormones are biologically active when not bound to CBG therefore CBG may regulate the bioavailability of these hormones.
Where:
  Corticosteroids = any of DOC, ALDO, CORT, P4
  DOC = 11-deoxycorticosterone
  ALDO = aldosterone
  P4 = progesterone
  CBG:Corticosteroids = complex of SERPINA6, Corticosteroids
PMID: 3299377, 7195404

Genes (10): CYP11B1, CYP11B2, CYP17A1, CYP21A2, HSD11B1, HSD11B2, HSD3B1, HSD3B2, POMC, SERPINA6

Pathway: Glucocorticoid biosynthesis
Reactome R-HSA-194002; GO: glucocorticoid biosynthetic process (GO:0006704)

Part of: Metabolism of steroid hormones

Cortisol, the major human glucocorticoid, is synthesized in the zona fasciculata of the adrenal cortex from pregnenolone. Pregnenolone is converted to 17alpha-hydoxyprogesterone in two reactions, both catalyzed by 3-beta-hydroxysteroid dehydrogenase/isomerase. 17Alpha-hydroxyprogesterone is hydroxylated by CYP21A2 to form 11-deoxycortisol, which in turn is converted to cortisol by CYP11B1. The conversion of the active steroid hormone, cortisol, to inactive cortisone occurs in many tissues, notably the liver (Payne and Hales 2004).
PMID: 15583024